sporopollenin precursors biosynthesis

Source: MetaCyc pathway diagram

Identifier: PWY-6733

Processes:
1. H2O + lauroyl-CoA => H+ + coenzyme A + laurate
   catalysed by: acyl-CoA thioesterase 1, cytosolic; ZAP128 [mitochondrial matrix]; acyl-CoA thioesterase 4, proxisomal [peroxisome]; lauroyl-CoA thioesterase [multifunctional]
2. H+ + O2 + NADPH + laurate => H2O + NADP+ + 7-hydroxylaurate
   catalysed by: laurate 7-monooxygenase
3. coenzyme A + ATP + 7-hydroxylaurate => 7-hydroxylauroyl-CoA + diphosphate + AMP
   catalysed by: fatty acyl-CoA synthetase
4. 2 H+ + 3 malonyl-CoA + 7-hydroxylauroyl-CoA => 3 CO2 + 2-(8-hydroxy-2-oxotridecyl)-6-oxopyran-4-olate + 4 coenzyme A
5. 2-(8-hydroxy-2-oxotridecyl)-6-oxopyran-4-olate + NADPH + H+ => NADP+ + 2-(2,8-dihydroxytridecyl)-6-oxopyran-4-olate
6. H2O + palmitoyl-CoA => palmitate + H+ + coenzyme A
   catalysed by: acyl-CoA thioesterase 1, cytosolic; lauroyl-CoA thioesterase [multifunctional]; AT1G68890 [chloroplast]; ZAP128 [mitochondrial matrix]; acyl-CoA thioesterase 4, proxisomal [peroxisome]
7. O2 + palmitate + a reduced [NADPH-hemoprotein reductase] => 16-hydroxypalmitate + an oxidized [NADPH-hemoprotein reductase] + H2O
   catalysed by: long-chain fatty acid ω-hydroxylase; Lcr
8. coenzyme A + 16-hydroxypalmitate + ATP => diphosphate + 16-hydroxypalmitoyl-CoA + AMP
   catalysed by: 16-hydroxypalmitoyl-CoA synthetase
9. 2 H+ + 16-hydroxypalmitoyl-CoA + 2 NADPH => 1,16-hexadecane-diol + 2 NADP+ + coenzyme A
   catalysed by: AT3G11980
10. stearoyl-CoA + H2O => stearate + H+ + coenzyme A
   catalysed by: ZAP128 [mitochondrial matrix]; lauroyl-CoA thioesterase [multifunctional]; acyl-CoA thioesterase 1, cytosolic; acyl-CoA thioesterase 4, proxisomal [peroxisome]
11. a reduced [NADPH-hemoprotein reductase] + O2 + stearate => an oxidized [NADPH-hemoprotein reductase] + 18-hydroxystearate + H2O
   catalysed by: long-chain fatty acid ω-hydroxylase
12. ATP + coenzyme A + 18-hydroxystearate => AMP + 18-hydroxystearoyl-CoA + diphosphate
13. 2 H+ + 2 NADPH + 18-hydroxystearoyl-CoA => 1,18-octadecane-diol + coenzyme A + 2 NADP+
   catalysed by: AT3G11980
14. 2 NADPH + 7-hydroxylauroyl-CoA + 2 H+ => dodecane-1,7-diol + coenzyme A + 2 NADP+
   catalysed by: AT3G11980
15. H2O + oleoyl-CoA => coenzyme A + H+ + oleate
   catalysed by: acyl-CoA thioesterase 4, proxisomal [peroxisome]; lauroyl-CoA thioesterase [multifunctional]; acyl-CoA thioesterase 1, cytosolic; ZAP128 [mitochondrial matrix]
16. a reduced [NADPH-hemoprotein reductase] + O2 + oleate => 18-hydroxyoleate + H2O + an oxidized [NADPH-hemoprotein reductase]
   catalysed by: long-chain fatty acid ω-hydroxylase; Lcr; CYP86A1 [endoplasmic reticulum]
17. 18-hydroxyoleate + ATP + coenzyme A => diphosphate + 18-hydroxyoleoyl-CoA + AMP
18. 2 NADPH + 18-hydroxyoleoyl-CoA + 2 H+ => (9Z)-octadec-9-ene-1,18-diol + 2 NADP+ + coenzyme A
   catalysed by: AT3G11980
